Organism: Saccharomyces cerevisiae (strain ATCC 204508 / S288c) (Baker's yeast)

Sub-pathway: L-glutamate from 2-oxoglutarate and L-glutamine (NAD(+) route)
Step 1 of 1: Glutamate synthase [NADH], gene GLT1 (YDL171C), UniProt Q12680, EC 1.4.1.14
  2 L-glutamate + NAD(+) = L-glutamine + 2-oxoglutarate + NADH + H(+) [RHEA:13753] PMID:4362465, PMID:7047525, PMID:7836314
  Cofactors: [3Fe-4S] cluster, FAD, FMN
  Regulation: Inhibited by homocysteine sulfonamide.

Pathway: L-glutamate biosynthesis via GLT pathway (amino-acid biosynthesis) in Saccharomyces cerevisiae (strain ATCC 204508 / S288c) (Baker's yeast).
